Pathway figure: An integrated proteomics approach shows synaptic plasticity changes in an APP/PS1 Alzheimer's mouse model
Paper: An integrated proteomics approach shows synaptic plasticity changes in an APP/PS1 Alzheimer's mouse model . Stefan J. Kempf, et al. Oncotarget. 2016 Jun 7;7(23):33627-33648. PMC5085108, F9

Caption: The figure shows the simplified CREB signalling pathway in neurons. Activated neuronal receptors (Growth factor-, Glutamate- and GPC receptors) intracellularly signal to kinase proteins (Ras/Raf, PKC, cAMK's) phosphorylating MAPK proteins. This leads to phosphorylation of the transcription factor CREB shuttling to the nucleus and leads to transcription of genes that regulate synaptic plasticity. The signalling pathway can be regulated by miRNAs, Ppp's and inflammatory cytokines such as TNFα triggered by oxidative stress, Aβ plaques / NF tangles or neuroinflammation. Ppp's, protein phosphatases; GPC, G-protein coupled; NF, neurofilament.
